beta-D-Gal-(1->3)-alpha-D-GlcNAc-diphospho-ditrans,octacis-undecaprenol (cpd31229) in ModelSEED biochemistry

formula C69H113NO17P2, charge -2, mass 1291.764; SMILES CC(=O)N[C@H]1[C@@H](OP(=O)([O-])OP(=O)([O-])OC/C=C(/C)CC/C=C(/C)CC/C=C(/C)CC/C=C(/C)CC/C=C(/C)CC/C=C(/C)CC/C=C(/C)CC/C=C(/C)CC/C=C(\C)CC/C=C(\C)CCC=C(C)C)O[C@H](CO)[C@@H](O)[C@@H]1O[C@@H]1O[C@H](CO)[C@H](O)[C@H](O)[C@H]1O; InChIKey WZXSCLOEBAZOTJ-SHJFEDHZSA-L

Synonyms: 2-acetamido-2-deoxy-3-O-beta-D-galactopyranosyl-1-O-{[({[(2Z,6Z,10Z,14Z,18Z,22Z,26Z,30Z,34E,38E)-3,7,11,15,19,23,27,31,35,39,43-undecamethyltetratetraconta-2,6,10,14,18,22,26,30,34,38,42-undecaen-1-yl]oxy}phosphinato)oxy]phosphinato}-alpha-D-glucopyranose; beta-D-Gal-(1->3)-alpha-D-GlcNAc-PP-Und; beta-D-Gal-(1->3)-alpha-D-GlcNAc-di-trans,octa-cis-undecaprenyl diphosphate; beta-D-Gal-(1->3)-alpha-D-GlcNAc-diphospho-ditrans,polycis-undecaprenol(2-); beta-D-galactopyranosyl-(1->3)-N-acetyl-alpha-D-glucosaminyl-diphospho-ditrans,octacis-undecaprenol; beta-D-galactosyl-(1->3)-N-acetyl-alpha-D-glucosaminyl-diphospho-ditrans,octacis-undecaprenol

KEGG C20617; MetaCyc CPD-15428; ChEBI 73973

Formed in:
- UDP-galactose + Undecaprenyl diphospho N-acetyl-glucosamine <=> UDP + H+ + beta-D-Gal-(1->3)-alpha-D-GlcNAc-diphospho-ditrans,octacis-undecaprenol (rxn40230, EC 2.4.1.303)
- Undecaprenyl diphospho N-acetyl-glucosamine + UDP-D-galactopyranose <=> UDP + H+ + beta-D-Gal-(1->3)-alpha-D-GlcNAc-diphospho-ditrans,octacis-undecaprenol (rxn43148, EC 2.4.1.303)
Consumed in:
- GDP-beta-L-fucose + beta-D-Gal-(1->3)-alpha-D-GlcNAc-diphospho-ditrans,octacis-undecaprenol <=> GDP + H+ + alpha-L-Fuc-(1->2)-beta-D-Gal-(1->3)-alpha-D-GlcNAc-PP-undecaprenol (rxn58257)
- UDP-N-acetylglucosamine + beta-D-Gal-(1->3)-alpha-D-GlcNAc-diphospho-ditrans,octacis-undecaprenol <=> UDP + H+ + alpha-D-GlcNAc-(1->4)-beta-D-Gal-(1->3)-alpha-D-GlcNAc-PP-undecaprenol (rxn59638)
- GDP-mannose + beta-D-Gal-(1->3)-alpha-D-GlcNAc-diphospho-ditrans,octacis-undecaprenol <=> GDP + H+ + alpha-D-Man-(1->4)-beta-D-Gal-(1->3)-alpha-D-GlcNAc-PP-Und (rxn60486)